Target: KDELR1
Organism: Homo sapiens
Identifier: P24390
Protein name: ER lumen protein-retaining receptor 1

Regulation collected from pathway and interaction resources:
PRKACA (cAMP-dependent protein kinase catalytic subunit alpha) activates KDELR1 [PhosphoSite, SIGNOR, iPTMnet; PMID 14517323]
Phosphorylation at Ser209 by PRKACA [PhosphoSite, SIGNOR; PMID 14517323]
Binding partners, no direction known: ARF1 [HPRD, SPIKE, Wang; PMID 11703931, 16189514]; ARFGAP1 [BioGRID, HPRD, Lit-BM-17, SPIKE, Wang; PMID 11703931, 9405360, 16189514]; COPB1 [HINT, HPRD, Lit-BM-17, SPIKE; PMID 11703931, 19109439, 16713569]

Intercellular roles and location: intracellular, receptor, transmembrane